Candidate Homo sapiens genes, from OCR of the figure and alias matching: CBL, MYCN, NOTCH1, HSF1
Candidate Mus musculus genes, from OCR of the figure and alias matching: Cbl, Ssrp1, Mycn, Notch1, Hsf1

Caption: CBL0137 exhibits its antitumor activity via multiple pathways. (1) CBL0137 can target SPT16 and SSRP1, the two subunits of FACT; (2) CBL0137 can induce p53 activation by phosphorylation and NF-κB inhibition, depending on the formation of SPT16-SSRP1-CK2 complex; (3) CBL0137 can reduce the self-renewal of CSCs through NOTCH1 signaling pathway activation; (4) CBL0137 can decrease HSF1 transcription level; (5) CBL0137 can downregulate MYCN expression.
Paper: Curaxin CBL0137 Exerts Anticancer Activity via Diverse Mechanisms. Ming-Zhu Jin, et al. Front Oncol. 2018;8:598. PMC6292929, F1
Pathway figure: CBL0137 exhibits its antitumor activity via multiple pathways
